Tryptophan synthase beta chain (gene TRPB, UniProt A6L9K4, HMDBP13089)

Organism: Parabacteroides distasonis ATCC 8503
EC: 4.2.1.20
Specific function: The beta subunit is responsible for the synthesis of L-tryptophan from indole and L-serine.
Domains: PALP (PF00291)

Pathways:
Biosynthesis of amino acids (map01230); Biosynthesis of secondary metabolites (map01110); Glycine, serine and threonine metabolism (map00260); L-tryptophan biosynthesis; Phenylalanine, tyrosine and tryptophan biosynthesis (map00400)

Gene Ontology:
Molecular function: tryptophan synthase activity

References:
PMID 17579514